L-arginine biosynthesis in Lachnospira eligens (strain ATCC 27750 / DSM 3376 / VPI C15-48 / C15-B4) (Eubacterium eligens)

Class: Amino-acid biosynthesis

Regulator: Arginine repressor, gene argR (EUBELI_01081), UniProt C4Z0G8
  Location: Cytoplasm
  Function: Regulates arginine biosynthesis genes.

Sub-pathway: L-arginine from L-ornithine and carbamoyl phosphate
Step 2 of 3: Argininosuccinate synthase, gene argG (EUBELI_00592), UniProt C4Z4C1, EC 6.3.4.5
  L-citrulline + L-aspartate + ATP = 2-(N(omega)-L-arginino)succinate + AMP + diphosphate + H(+) [RHEA:10932]
  Location: Cytoplasm
  Evidence for the pathway: by sequence model
Step 3 of 3: Argininosuccinate lyase, gene argH (EUBELI_01217), UniProt C4Z0V2, EC 4.3.2.1
  2-(N(omega)-L-arginino)succinate = fumarate + L-arginine [RHEA:24020]
  Location: Cytoplasm
  Evidence for the pathway: by sequence model

Sub-pathway: N(2)-acetyl-L-ornithine from L-glutamate
Step 3 of 4: N-acetyl-gamma-glutamyl-phosphate reductase, gene argC (EUBELI_00593), UniProt C4Z4C2, EC 1.2.1.38
  N-acetyl-L-glutamate 5-semialdehyde + phosphate + NADP(+) = N-acetyl-L-glutamyl 5-phosphate + NADPH + H(+) [RHEA:21588]
  Location: Cytoplasm
  Function: Catalyzes the NADPH-dependent reduction of N-acetyl-5-glutamyl phosphate to yield N-acetyl-L-glutamate 5-semialdehyde.
  Evidence for the pathway: by sequence model
